Pathway figure: Hypothetical sucrose, sucrose 6-phosphate and sucrose 6F-phosphate metabolic pathways in the Ruminococcus gnavus E1, T
Paper: Sucrose 6F-phosphate phosphorylase: a novel insight in the human gut microbiome. Alexandra S. Tauzin, et al. Microb Genom. 2019 Apr;5(4):e000253. PMC6521584, F5

Caption: Hypothetical sucrose, sucrose 6-phosphate and sucrose 6F-phosphate metabolic pathways in the Ruminococcus gnavus E1, T. thermolyticum and Lactobacillales bacteria (adapted from Bruel et al. and Verhaeghe et al. [24, 32]). Pathways for uptake and catabolism in the Ruminococcus gnavus E1 clade of (a) S6FP, (b) and (d) sucrose, and (c) RFO, and in the lactobacillales bacteria of (e) RFO, and (f) and (g) sucrose. The T. thermolyticum S6F P (a) metabolic pathway proposed by Verhaeghe et al., in 2014, appears in green, whereas the sucrose pathways follow the (f) and (g) models. RgSPP, sucrose 6F-phosphorylase; RgAgaSK, α-galactosidase/sucrose kinase; Rgα-Gal, α-galactosidase; RgPfkA, 6-phosphofructokinase; RgPgm, phosphoglucomutase; RgSacA, sucrose 6P hydrolase; RgGlcK, glucose kinase; SP, sucrose phosphorylase; S6PH, sucrose 6-phospho-hydrolase; AgaE and ABC, ABC transporters; PTS, phosphoenolpyruvate-dependent sugar phosphotransferase system; S6FP, sucrose 6F-phosphate; S6P, sucrose 6-phosphate; RFO, raffinose family oligosaccharide.
